EC 4.2.99.24: thebaine synthase

Reaction catalysed:
- (7S)-O-acetylsalutaridinol = thebaine + acetate + H(+)
Other names: THS
Comments:
- Isolated from the plant Papaver somniferum (opium poppy).
- The reaction occurs spontaneously when the pH is between 8-9, but the enzyme is required at the physiological pH, which is close to 7.
Class: Lyases (EC 4.-.-.-) > Carbon-oxygen lyases (EC 4.2.-.-) > Other carbon-oxygen lyases (EC 4.2.99.-)
Rhea reactions: (7S)-O-acetylsalutaridinol = thebaine + acetate + H(+) (RHEA:56908)
Pathways recorded on its proteins:
- Alkaloid biosynthesis; morphine biosynthesis (2)

Swiss-Prot proteins (2 in 1 organisms):
- Papaver somniferum (Opium poppy): THS1 (A0A2U9GHG9), THS2 (A0A2U9GGW3)
